Biosynthesis of aerobactin in Vibrio mimicus

Organism: Vibrio mimicus (NCBI taxon 674)
Biosynthetic class: other
Locus: AB110784.1, positions 1-12158
Annotation: completeness unknown, quality questionable.

Compounds
- aerobactin: bioactivity: siderophore

Genes, in cluster order
- matC (BAD02214.1; 255 aa, + strand): ATP-binding protein. predicted role: transport
- matD (BAD02215.1; 297 aa, + strand): periplasmic binding protein. predicted role: transport
- matB (BAD02216.1; 665 aa, + strand): membrane permease. predicted role: transport
- iucA (BAD02217.1; 598 aa, + strand): aerobactin synthetase. predicted role: biosynthetic; domains IucA_IucC
- iucB (BAD02218.1; 305 aa, + strand): N6-hydroxylysine acetyl transferase. predicted role: biosynthetic, additional
- iucC (BAD02219.1; 591 aa, + strand): aerobactin synthetase. predicted role: biosynthetic; domains IucA_IucC
- iucD (BAD02220.1; 420 aa, + strand): lysine N6-monooxygenase. predicted role: biosynthetic, additional
- iutA (BAD02221.1; 724 aa, + strand): ferric aerobactin receptor precursor. predicted role: transport

References: PMID 15215626, doi:10.1111/j.1348-0421.2004.tb03528.x, doi:10.3389/fmicb.2021.699913